Organism: Arabidopsis thaliana
Assembly: Heterotetramer

Components:
1. myo-inositol hexakisphosphate (CHEBI:17401), 1 copy
2. zinc(2+) (CHEBI:29105), 3 copies
3. ASK6 (SKP1-like protein 6, UniProt Q1PEF6), 1 copy
4. TIR1 (Protein TRANSPORT INHIBITOR RESPONSE 1, UniProt Q570C0), 1 copy
5. CUL1 (Cullin-1, UniProt Q94AH6), 1 copy
6. RBX1B (RING-box protein 1b, UniProt Q9M2B0), 1 copy

Ligands: indole-3-acetic acid (IAA) (CHEBI:16411)
EC: 2.3.2.27
Evidence: biological system reconstruction evidence based on inference from background scientific knowledge used in manual assertion (ECO:0005547)
References: PMID 17410169, PMID 21554755

Complex: SCF(TIR1) ubiquitin ligase complex, variant CUL1-RBX1B-ASK6
Complex Portal accession: CPX-1540
Also called: CRL1 complex; Cullin-RING Ligase 1 complex; Cullin-RING ubiquitin Ligase 1 complex; Cullin-Really Interesting New Gene E3 Ligase 1; Cullin-RING E3 ubiquitin ligase 1; SCF-TIR1 ubiquitin-ligase complex

SCF-TIR1 is a member of the SCF (Skp1-Cullin-F-box) E3 ubiquitin ligase family, which catalyse the last step of ubiquitination cascade, promoting transfer of ubiquitin from an E2 enzyme to form a covalent bond with a substrate lysine. It perceives auxin signal and degrades Aux/IAA transcription repressors.

Properties: CUL1 is elongated and functions as a scaffold in the complex. ASK6 binds to the N-terminal region of CUL1 and acts as an adapter recruiting the F-box protein TIR1 which binds to indole-3-acetic acid (IAA) and the substrate, Aux/IAA transcription repressors. RBX1B binds to the C-terminal cullin-homology domain of CUL1 and recruits E2 enzyme. The leucine-rich repeat domain of TIR1 contains an inositol hexakisphosphate co-factor and recognizes auxin and the Aux/IAA polypeptide substrate through a single surface pocket. Anchored to the base of the TIR1 pocket, auxin binds to a partially promiscuous site. Docked on top of auxin, the Aux/IAA substrate peptide occupies the rest of the TIR1 pocket and completely encloses the hormone-binding site. By filling in a hydrophobic cavity at the protein interface, auxin enhances the TIR1-substrate interactions by acting as a molecular glue.

Gene Ontology: response to auxin (GO:0009733); SCF ubiquitin ligase complex (GO:0019005); auxin-activated signaling pathway (GO:0009734)